iEK1008: Citric Acid Cycle
Organism: Mycobacterium tuberculosis H37Rv
20 reactions and 32 genes.

- Dihydrolipolprotein + NAD+ -> H+ + Lipoylprotein + NADH in the cytosol. Glycine-cleavage complex (EC 1.8.1.4), encoded by lpdA [Rv3303c]. KEGG R03815; MetaNetX MNXR100069.
- ATP + Bicarbonate + Pyruvate -> ADP + H+ + Oxaloacetate + Phosphate in the cytosol. Pyruvate carboxylase (EC 6.4.1.1), encoded by pca [Rv2967c]. Rhea 20847, 20844; KEGG R00344; MetaNetX MNXR102391.
- Acetyl-CoA + H2O + Oxaloacetate -> Citrate + CoA + H+ in the cytosol. Citrate synthase (EC 2.3.3.16, 2.3.3.1, 2.3.3.3), encoded by gltA2 [Rv0896] or citA [Rv0889c]. Rhea 16847, 16846; KEGG R00351; MetaNetX MNXR96920.
- Citrate -> Acetate + Oxaloacetate in the cytosol. Citrate lyase (EC 4.1.3.6), encoded by citE [Rv2498c] or Rv3075c. Rhea 10763, 10762; KEGG R00362; MetaNetX MNXR96731.
- L-Malate + NAD+ <-> H+ + NADH + Oxaloacetate in the cytosol. Malate dehydrogenase (EC 1.1.1.37, 1.1.1.299), encoded by mdh [Rv1240]. Rhea 21432, 21433; KEGG R00342; MetaNetX MNXR101439.
- GTP + Oxaloacetate <-> CO2 + GDP + Phosphoenolpyruvate in the cytosol. Phosphoenolpyruvate carboxykinase (GTP) (EC 4.1.1.32), encoded by pckA [Rv0211]. Rhea 10388, 10389; KEGG R00431; MetaNetX MNXR102487.
- Citrate <-> Isocitrate in the cytosol. Aconitate hydratase (EC 4.2.1.3), encoded by acn [Rv1475c]. Rhea 10339, 10336; KEGG R01324; MetaNetX MNXR95384.
- Isocitrate + NADP+ -> 2-Oxoglutarate + CO2 + NADPH in the cytosol. Isocitrate dehydrogenase (NADP) (EC 1.1.1.42), encoded by icd1 [Rv3339c] or icd2 [Rv0066c]. Rhea 19629, 19630; KEGG R00267; MetaNetX MNXR100781.
- 2-Oxoglutarate + H+ -> CO2 + Succinic semialdehyde in the cytosol. 2 oxoglutarate decarboxylase (EC 4.1.1.71), encoded by Rv1248c or menD [Rv0555]. Rhea 10527, 10524; KEGG R00272; MetaNetX MNXR102243.
- CO2 + 2 Reduced ferredoxin + H+ + Succinyl-CoA <-> 2-Oxoglutarate + CoA + 2 Oxidized ferredoxin in the cytosol. MNXR84838, encoded by Rv1248c or (Rv2454c and Rv2455c).
- 2-Oxoglutarate + H+ + Lipoamide <-> CO2 + S Succinyldihydrolipoamide in the cytosol. Oxoglutarate dehydrogenase (lipoamide) (EC 1.2.4.2), encoded by Rv1248c. MetaNetX MNXR95657.
- CoA + S Succinyldihydrolipoamide -> Dihydrolipoamide + Succinyl-CoA in the cytosol. Oxoglutarate dehydrogenase (dihydrolipoamide S-succinyltransferase) (EC 2.3.1.61), encoded by dlaT [Rv2215]. MetaNetX MNXR95656.
- Dihydrolipoamide + NAD+ -> H+ + Lipoamide + NADH in the cytosol. Pyruvate dehydrogenase (dihydrolipoamide dehydrogenase) reversible (EC 1.8.1.4), encoded by lpdC [Rv0462] or Rv0843. Rhea 33059, 33060; KEGG R01698; MetaNetX MNXR100066.
- ATP + CoA + Succinate <-> ADP + Phosphate + Succinyl-CoA in the cytosol. Succinyl-CoA synthetase (ADP-forming) (EC 6.2.1.5), encoded by sucD [Rv0952] and sucC [Rv0951]. Rhea 17664, 17663; KEGG R00405; MetaNetX MNXR104635.
- 2-Oxoglutarate + CoA + NAD+ -> CO2 + NADH + Succinyl-CoA in the cytosol. 2-Oxogluterate dehydrogenase (EC 1.2.1.52, 2.3.1.61, 1.8.1.4, 1.2.4.2), no gene assigned. Rhea 27789, 27788; KEGG R08549; MetaNetX MNXR95655.
- FADH2 + Fumarate -> FAD + Succinate in the cytosol. FRD (EC 1.3.5.1), encoded by (sdhA [Rv3318] and sdhB [Rv3319] and sdhC [Rv3316] and sdhD [Rv3317]) or (frdA [Rv1552] and frdB [Rv1553] and frdC [Rv1554] and frdD [Rv1555]). Rhea 30345, 30344; KEGG R00408; MetaNetX MNXR99636.
- FAD + Succinate -> FADH2 + Fumarate in the cytosol. Succinate dehydrogenase (EC 1.3.5.1), encoded by (sdhA [Rv3318] and sdhB [Rv3319] and sdhC [Rv3316] and sdhD [Rv3317]) or (Rv0247c and Rv0248c and Rv0249c) or (frdA [Rv1552] and frdB [Rv1553] and frdC [Rv1554] and frdD [Rv1555]). Rhea 30345, 30344; KEGG R00408; MetaNetX MNXR99636.
- Fumarate + Menaquinol 8 -> Menaquinone 8 + Succinate in the cytosol. Fumarate reductase, encoded by (sdhC [Rv3316] and sdhD [Rv3317] and sdhA [Rv3318] and sdhB [Rv3319]) or (Rv0247c and sdhC [Rv3316] and sdhD [Rv3317] and sdhA [Rv3318]) or (Rv0248c and sdhC [Rv3316] and sdhD [Rv3317] and sdhA [Rv3318]). Rhea 29216, 29215; MetaNetX MNXR99637.
- 2-Demethylmenaquinol 8 + Fumarate -> 2-Demethylmenaquinone 8 + Succinate in the cytosol. Fumarate reductase (EC 1.3.99.1), encoded by (sdhC [Rv3316] and sdhD [Rv3317] and sdhA [Rv3318] and sdhB [Rv3319]) or (Rv0247c and sdhC [Rv3316] and sdhD [Rv3317] and sdhA [Rv3318]) or (Rv0248c and sdhC [Rv3316] and sdhD [Rv3317] and sdhA [Rv3318]). MetaNetX MNXR99639.
- Fumarate + H2O <-> L-Malate in the cytosol. Fumarase (EC 4.2.1.2), encoded by fum [Rv1098c]. Rhea 12463, 12461; KEGG R01082; MetaNetX MNXR99705.

Genes: citE, Rv3075c, dlaT, acn, gltA2, citA, sdhA, sdhB, sdhC, sdhD, frdA, frdB, frdC, frdD, Rv0247c, Rv0248c, fum, lpdA, icd1, icd2, mdh, lpdC, Rv0843, pckA, Rv0249c, sucD, sucC, Rv1248c, menD, pca, Rv2454c, Rv2455c